PKC alpha
Bos taurus, Phospho.ELM

Substrates and sites (1):
- P29473: T497 TKGAGITRKKTFKEVANAVKI; PMID 12869534
